Pathway figure: CD44s drives lamellipodia formation through PI3K-Akt-tPA/LRP1-NFKB cascade
Paper: CD44s-activated tPA/LRP1-NFκB pathway drives lamellipodia outgrowth in luminal-type breast cancer cells. Yaqi Qiu, et al. Front Cell Dev Biol. 2023;11(5):1224827. PMC10569302, F6
Candidate Homo sapiens genes, from OCR of the figure and alias matching: CD44, LRP1, C1D, PIK3CA, PIK3CB, PIK3CD, PIK3CG, PIK3R3, PIK3R4, PIK3R5, PIK3R6, PIK3R1, PIK3R2, HADHA, PLAT, RELA, SYT1, GORASP1, WNK1, AKT1, AKT2, AKT3, ACTA1, ACTA2, ACTB, ACTC1, ACTG1, ACTG2

Caption: CD44s drives lamellipodia formation through PI3K-Akt-tPA/LRP1-NFκB cascade. Scheme summarizing the proposed mechanism by which CD44s drives lamellipodia formation in luminal type BrCa. We propose that CD44s upregulates tPA through PI3K/Akt signaling pathway, thus activating its membrane-receptor LRP1 and subsequently its drown-stream NFκB axis, ultimately leading to the outgrowth of lamellipodia.
